Complement component C1q complex
Organism: Mus musculus
Complex Portal accession: CPX-4981
Also called: C1q; Complement 1q; C1QA-C1QB-C1QC complex
Assembly: Heterooctadecamer

Recognition unit of the classical pathway of complement which associates with the Ca2+ - dependent C1r(2)-C1s(2) tetramer to form C1 (CPX-4984), the first component of the classical complement system. The complex's role in C1 is the recognition of immune complexes, or other molecules, which trigger the classical pathway of the complement system. Independent of complement activation C1q appears to have additional roles in homeostasis and cellular development, superoxide (O2-) production by neutrophils, blood coagulation and neurological synapse pruning.

Properties: The complex comprises of six heterotrimeric collagen-like triple helices, formed from triplets of the A, B, and C chains, that associate in their N-terminal half to form a stalk, then diverge to form individual stems, each terminating in a C-terminal globular domain Each of the six heterotrimeric globular heads or domains, is made up of the globular domains from one A, one B, and one C chain, each of which in turn has its own ligand specificity. The six collagen-like stalks, which appear to be fibril-like and exist in the central region. The collagen-like region and the globular heads can independently interact with a multiplicity of biological structures including pathogen-associated and cell associated molecules, also each of the individual globular head domains is capable of independently interacting with specific ligands. Chains A and B are disulfide-linked whilst the C chain forms a disulfide bond with the C chain of the next strand. Molecular weight 460 kDa.

Gene Ontology: calcium ion binding (GO:0005509); immunoglobulin binding (GO:0019865); complement activation, classical pathway (GO:0006958); extracellular region (GO:0005576); complement component C1q complex (GO:0062167)

Components:
C1qb (Complement C1q subcomponent subunit B, UniProt P14106), 6 copies
C1qa (Complement C1q subcomponent subunit A, UniProt P98086), 6 copies
C1qc (Complement C1q subcomponent subunit C, UniProt Q02105), 6 copies

Evidence: biological system reconstruction evidence based on orthology evidence used in manual assertion (ECO:0005544)
References: PMID 28601358, PMID 22536204, PMID 20548024, PMID 29449492, PMID 18250442, PMID 31165008, PMID 27914690, PMID 26489954